Reaction: O2 + L-alpha-Methyltyrosine <-> H2O + L-alpha-Methyldopa (SABIO-RK)

Agaricus bisporus: monophenol monooxygenase (EC 1.14.18.1).
  - L-alpha-Methyltyrosine + O2 => L-alpha-Methyldopa + H2O; rate law Michaelis-Menten; pH 6.8, 25 °C; kcat/Km(L-alpha-Methyltyrosine) 500 ± 60 M^-1 s^-1, Vmax 2.167e-09 ± 8.333e-11 M s^-1, Km(L-alpha-Methyltyrosine) 0.0012 ± 8e-05 M, concentration(unknown compound) 3.8e-09 M, kcat 0.6 ± 0.03 s^-1